Relations of Homo sapiens KCNK13 in Comparative Toxicogenomics Database, through Pathway Commons

KCNK13 is affected by O-methyleugenol [PMID 32234424]; S-(1,2-dichlorovinyl)-L-cysteine [PMID 35811015]; benzo[a]pyrene [PMID 20064835, 27901495]; cyclosporin A [PMID 25596134]; fenofibrate [PMID 25572481, 25596134]; lipopolysaccharide [PMID 35811015]; niclosamide [PMID 36318118]; paracetamol [PMID 26690555, 29067470]; sunitinib [PMID 31533062]; triclosan [PMID 30510588]; urethane [PMID 28818685].